# cardiolipin synthase (CMP-forming)
EC 2.7.8.41
Class: Transferases > Transferring phosphorus-containing groups > Transferases for other substituted phosphate groups
Systematic name: CDP-diacylglycerol:phosphatidylglycerol diacylglycerolphosphotransferase (CMP-forming)

Reaction
- a CDP-diacylglycerol + a phosphatidylglycerol = a cardiolipin + CMP

Reactions in KEGG
- Phosphatidylglycerol + CDP-diacylglycerol <=> Cardiolipin + CMP (R02030)

Substrates
- CDP-diacylglycerol; phosphatidylglycerol

Products
- cardiolipin; CMP

Pathways
- Glycerophospholipid metabolism (map00564)
- Metabolic pathways (map01100)

Comment
- The eukaryotic enzyme is involved in the biosynthesis of the mitochondrial phospholipid cardiolipin. It requires divalent cations for activity.

Orthologs
- cardiolipin synthase (CMP-forming) (CRLS, K08744): human CRLS1; budding yeast CRD1; Arabidopsis CLS

History
- EC 2.7.8.41 created 2014

References
- Schlame M and Hostetler KY. Solubilization, purification, and characterization of cardiolipin synthase from rat liver mitochondria. Demonstration of its phospholipid requirement. J Biol Chem 266:22398-403 (1991) PMID:1657995
- Nowicki M et al. Cardiolipin synthase of Arabidopsis thaliana. FEBS Lett 579:2161-5 (2005) PMID:15811335
- Houtkooper RH et al. Identification and characterization of human cardiolipin synthase. FEBS Lett 580:3059-64 (2006) PMID:16678169
- Sandoval-Calderon M et al. A eukaryote-like cardiolipin synthase is present in Streptomyces coelicolor and in most actinobacteria. J Biol Chem 284:17383-90 (2009) PMID:19439403
